zopfiellin biosynthetic gene cluster (FunBGCs FBGC00124)

Organism: Diffractella curvata No. 37-3
Core enzymes: HR-PKS

Genes, in cluster order
- zopK (BBU42017.1): 2OG-Fe(II)-dependent dioxygenase ZopK
- zopP (BBU42018.1): hypothetical protein ZopP
- zopO (BBU42019.1): transcription factor ZopO
- zopD (BBU42020.1): major facilitator superfamily transporter ZopD
- zopI (BBU42021.1): 2-methylcitrate dehydratase ZopI
- zopC (BBU42022.1): ketosteroid isomerase-like protein ZopC
- zopL (BBU42023.1): major facilitator superfamily transporter ZopL
- zopQ (BBU42024.1): isochorismatase-family protein ZopQ
- zopN (BBU42025.1): phosphatidylethanolamine-binding protein-like protein ZopN
- zopA (BBU42026.1): polyketide synthase ZopA
- zopM (BBU42027.1): alpha/beta hydrolase ZopM
- zopJ (BBU42028.1): citrate synthase-like protein ZopJ

References: PMID 32065755, doi:10.1021/acs.orglett.0c00340